One lipid class (a kind of Fatty acyl-CoAs), from SwissLipids.
SMILES: [C@@H]1(N2C3=C(C(=NC=N3)N)N=C2)O[C@H](COP(OP(OCC(C)([C@H](C(NCCC(NCCSC(=O)*C([O-])=O)=O)=O)O)C)(=O)[O-])(=O)[O-])[C@H]([C@H]1O)OP([O-])([O-])=O

The entry described above is Dicarboxyl acyl-CoAs.